Pot1, protection of telomeres 1 (Macaca mulatta)
================================================

Lipid-related gene in the LIPID MAPS Proteome Database (LMP013590). Gene ID 500054. UniProt Q5U2W8.

Synonyms: Pot1a;
Alternate names: protection of telomeres protein 1; protection of telomeres 1A; protection of telomeres 1 homolog;
Map Location: 4q22